The Short Scorpion Toxin (S-ST) Family (TC 8.B.2)

Transporter Classification Database family. Class 8: Accessory Factors Involved in Transport; subclass 8.B: Ribosomally synthesized protein/peptide toxins/agonists that target channels and carriers. Superfamily: Defensin Superfamily.

K+ channel toxin kappa Ktx1.1 of the Indian black scorpion slows the activation kinetics of Kv1.3 currents, and blocks Kv1.3 and Kv1.2 potassium channels. This block is dose-dependent, voltage-independent, and reversible. This toxin has no effect on Kv1.1 currents (Srinivasan et al., 2002). This family includes Pfam family Toxin_31 (TC# 8.B.2.1) and Toxin_25 (TC# 8.B.2.2). The 16 aa peptide is amidated and contains a disulfide bridge. It belongs to the K+ channel inhibitor kappa KTx family within the short scorpion toxin family. Another such toxin, K+ channel toxin α-KTx11.3/Parabutoxin-10) binds and inhibits voltage-sensitive potassium channels. It inhibits the vertebrate potassium channel Kv1.1 with low affinity. It shows a region of 26 aas with 46% identity with γ-2 purothionin from wheat (TC #1.C.45.1.3).